Curated chemical-gene interactions, Comparative Toxicogenomics Database (part 7 of 22)
Organism: Rattus norvegicus

- [the compound deficiency co-treated with Blood Glucose deficiency co-treated with Particulate Matter] results in increased expression of HR mRNA (PMID 33729688)
- [the compound deficiency co-treated with Blood Glucose deficiency co-treated with Particulate Matter] results in decreased expression of HSH2D mRNA (PMID 33729688)
- cobaltous chloride inhibits the reaction [the compound deficiency results in increased expression of HSPA1A protein] (PMID 19278353)
- [the compound deficiency co-treated with Blood Glucose deficiency co-treated with Particulate Matter] results in increased expression of HSPA1A mRNA (PMID 33729688)
- [Blood Glucose deficiency co-treated with the compound deficiency] results in increased expression of HSPA1B mRNA (PMID 25322861)
- [the compound deficiency co-treated with Blood Glucose deficiency co-treated with Particulate Matter] results in increased expression of HSPA1B mRNA (PMID 33729688)
- Quercetin inhibits the reaction [the compound deficiency results in decreased expression of HSPA4L mRNA] (PMID 26476374)
- 4-chlorobenzyltetrahydroberberine inhibits the reaction [the compound deficiency results in increased expression of HSPA5 mRNA] (PMID 22226148)
- 4-chlorobenzyltetrahydroberberine inhibits the reaction [the compound deficiency results in increased expression of HSPA5 protein] (PMID 22226148)
- Nifedipine inhibits the reaction [the compound deficiency results in increased expression of HSPA5 mRNA] (PMID 22226148)
- Nifedipine inhibits the reaction [the compound deficiency results in increased expression of HSPA5 protein] (PMID 22226148)
- [Blood Glucose deficiency co-treated with the compound deficiency] results in increased expression of HSPB1 mRNA (PMID 25322861)
- [Blood Glucose deficiency co-treated with the compound deficiency] results in increased expression of HSPB1 protein (PMID 25322861)
- [the compound deficiency co-treated with Blood Glucose deficiency co-treated with Particulate Matter] results in increased expression of HSPB1 mRNA (PMID 33729688)
- [the compound deficiency co-treated with Glucose deficiency co-treated with the compound] results in increased expression of HSPB1 mRNA (PMID 23421680)
- [the compound deficiency co-treated with Glucose deficiency co-treated with the compound] results in increased expression of HSPB1 protein (PMID 23421680)
- Resveratrol inhibits the reaction [[the compound deficiency co-treated with Glucose deficiency co-treated with the compound] results in increased expression of HSPB1 mRNA] (PMID 23421680)
- Resveratrol inhibits the reaction [[the compound deficiency co-treated with Glucose deficiency co-treated with the compound] results in increased expression of HSPB1 protein] (PMID 23421680)
- [the compound deficiency co-treated with Blood Glucose deficiency co-treated with Particulate Matter] results in increased expression of HSPH1 mRNA (PMID 33729688)
- [the compound deficiency co-treated with Blood Glucose deficiency co-treated with Particulate Matter] results in increased expression of HTR7 mRNA (PMID 33729688)
- carnosol inhibits the reaction [the compound deficiency results in increased expression of ICAM1 protein] (PMID 20740350)
- cobaltous chloride inhibits the reaction [the compound deficiency results in increased expression of ICAM1 protein] (PMID 21296072)
- natakalim inhibits the reaction [the compound deficiency results in increased expression of ICAM1 mRNA] (PMID 22860425)
- [the compound deficiency co-treated with Blood Glucose deficiency co-treated with Particulate Matter] results in increased expression of ICAM5 mRNA (PMID 33729688)
- Quercetin inhibits the reaction [the compound deficiency results in increased expression of ID1 mRNA] (PMID 26476374)
- Quercetin inhibits the reaction [the compound deficiency results in increased expression of ID2 mRNA] (PMID 26476374)
- [dan-shen root extract co-treated with Andrographis paniculata extract] inhibits the reaction [[the compound deficiency co-treated with Blood Glucose deficiency co-treated with Particulate Matter] results in decreased expression of IER2 mRNA] (PMID 33729688)
- [the compound deficiency co-treated with Blood Glucose deficiency co-treated with Particulate Matter] results in decreased expression of IER2 mRNA (PMID 33729688)
- [the compound deficiency co-treated with Blood Glucose deficiency co-treated with Particulate Matter] results in increased expression of IER5 mRNA (PMID 33729688)
- [dan-shen root extract co-treated with Andrographis paniculata extract] inhibits the reaction [[the compound deficiency co-treated with Blood Glucose deficiency co-treated with Particulate Matter] results in decreased expression of IFGGA4L mRNA] (PMID 33729688)
- [the compound deficiency co-treated with Blood Glucose deficiency co-treated with Particulate Matter] results in decreased expression of IFGGA4L mRNA (PMID 33729688)
- [dan-shen root extract co-treated with Andrographis paniculata extract] inhibits the reaction [[the compound deficiency co-treated with Blood Glucose deficiency co-treated with Particulate Matter] results in decreased expression of IFI27L2B mRNA] (PMID 33729688)
- [the compound deficiency co-treated with Blood Glucose deficiency co-treated with Particulate Matter] results in decreased expression of IFI27L2B mRNA (PMID 33729688)
- [dan-shen root extract co-treated with Andrographis paniculata extract] inhibits the reaction [[the compound deficiency co-treated with Blood Glucose deficiency co-treated with Particulate Matter] results in decreased expression of IFI35 mRNA] (PMID 33729688)
- [the compound deficiency co-treated with Blood Glucose deficiency co-treated with Particulate Matter] results in decreased expression of IFI35 mRNA (PMID 33729688)
- [dan-shen root extract co-treated with Andrographis paniculata extract] inhibits the reaction [[the compound deficiency co-treated with Blood Glucose deficiency co-treated with Particulate Matter] results in decreased expression of IFI44 mRNA] (PMID 33729688)
- [the compound deficiency co-treated with Blood Glucose deficiency co-treated with Particulate Matter] results in decreased expression of IFI44 mRNA (PMID 33729688)
- [dan-shen root extract co-treated with Andrographis paniculata extract] inhibits the reaction [[the compound deficiency co-treated with Blood Glucose deficiency co-treated with Particulate Matter] results in decreased expression of IFI44L mRNA] (PMID 33729688)
- [the compound deficiency co-treated with Blood Glucose deficiency co-treated with Particulate Matter] results in decreased expression of IFI44L mRNA (PMID 33729688)
- [dan-shen root extract co-treated with Andrographis paniculata extract] inhibits the reaction [[the compound deficiency co-treated with Blood Glucose deficiency co-treated with Particulate Matter] results in decreased expression of IFI47 mRNA] (PMID 33729688)
- [the compound deficiency co-treated with Blood Glucose deficiency co-treated with Particulate Matter] results in decreased expression of IFI47 mRNA (PMID 33729688)
- [the compound deficiency co-treated with Blood Glucose deficiency co-treated with Particulate Matter] results in decreased expression of IFIH1 mRNA (PMID 33729688)
- [dan-shen root extract co-treated with Andrographis paniculata extract] inhibits the reaction [[the compound deficiency co-treated with Blood Glucose deficiency co-treated with Particulate Matter] results in decreased expression of IFIT1 mRNA] (PMID 33729688)
- [the compound deficiency co-treated with Blood Glucose deficiency co-treated with Particulate Matter] results in decreased expression of IFIT1 mRNA (PMID 33729688)
- [dan-shen root extract co-treated with Andrographis paniculata extract] inhibits the reaction [[the compound deficiency co-treated with Blood Glucose deficiency co-treated with Particulate Matter] results in decreased expression of IFIT2 mRNA] (PMID 33729688)
- [the compound deficiency co-treated with Blood Glucose deficiency co-treated with Particulate Matter] results in decreased expression of IFIT2 mRNA (PMID 33729688)
- [dan-shen root extract co-treated with Andrographis paniculata extract] inhibits the reaction [[the compound deficiency co-treated with Blood Glucose deficiency co-treated with Particulate Matter] results in decreased expression of IFIT3 mRNA] (PMID 33729688)
- [the compound deficiency co-treated with Blood Glucose deficiency co-treated with Particulate Matter] results in decreased expression of IFIT3 mRNA (PMID 33729688)
- [the compound deficiency co-treated with Blood Glucose deficiency co-treated with Particulate Matter] results in increased expression of IFITM10 mRNA (PMID 33729688)
- cobaltous chloride inhibits the reaction [the compound deficiency results in increased expression of IFNA protein] (PMID 19278353)
- cobaltous chloride inhibits the reaction [the compound deficiency results in increased expression of IFNG protein] (PMID 18635243, 19278353)
- [the compound deficiency co-treated with Blood Glucose deficiency co-treated with Particulate Matter] results in increased expression of IFRD1 mRNA (PMID 33729688)
- [the compound deficiency co-treated with Blood Glucose deficiency co-treated with Particulate Matter] results in decreased expression of IGDCC4 mRNA (PMID 33729688)
- Tea inhibits the reaction [the compound deficiency results in decreased expression of IGF1R protein modified form] (PMID 29139225)
- Tretinoin affects the reaction [the compound affects the secretion of IGFBP2 protein] (PMID 16055936)
- [the compound deficiency co-treated with Blood Glucose deficiency co-treated with Particulate Matter] results in increased expression of IGFBP3 mRNA (PMID 33729688)
- Tretinoin affects the reaction [the compound affects the secretion of IGFBP3 protein] (PMID 16055936)
- [the compound deficiency co-treated with Blood Glucose deficiency co-treated with Particulate Matter] results in decreased expression of IGFBP5 mRNA (PMID 33729688)
- [the compound deficiency co-treated with Blood Glucose deficiency co-treated with Particulate Matter] results in decreased expression of IGFBP6 mRNA (PMID 33729688)
- [the compound deficiency co-treated with Blood Glucose deficiency co-treated with Particulate Matter] results in increased expression of IGSF6 mRNA (PMID 33729688)
- [dan-shen root extract co-treated with Andrographis paniculata extract] inhibits the reaction [[the compound deficiency co-treated with Blood Glucose deficiency co-treated with Particulate Matter] results in decreased expression of IGTP mRNA] (PMID 33729688)
- [the compound deficiency co-treated with Blood Glucose deficiency co-treated with Particulate Matter] results in decreased expression of IGTP mRNA (PMID 33729688)
- [the compound deficiency co-treated with Blood Glucose deficiency co-treated with Particulate Matter] results in increased expression of IKBKE mRNA (PMID 33729688)
- [Blood Glucose deficiency co-treated with the compound deficiency] results in increased expression of IL10 mRNA (PMID 29560022)
- HU 308 promotes the reaction [[Blood Glucose deficiency co-treated with the compound deficiency] results in increased expression of IL10 mRNA] (PMID 29560022)
- iodopravadoline inhibits the reaction [peoniflorin promotes the reaction [[Blood Glucose deficiency co-treated with the compound deficiency] results in increased expression of IL10 mRNA]] (PMID 29560022)
- N-(N-(3,5-difluorophenacetyl)alanyl)phenylglycine tert-butyl ester inhibits the reaction [the compound deficiency results in increased expression of IL10 mRNA] (PMID 24223152)
- peoniflorin promotes the reaction [[Blood Glucose deficiency co-treated with the compound deficiency] results in increased expression of IL10 mRNA] (PMID 29560022)
- [the compound deficiency co-treated with Blood Glucose deficiency co-treated with Particulate Matter] results in increased expression of IL11 mRNA (PMID 33729688)
- [the compound deficiency co-treated with Blood Glucose deficiency co-treated with Particulate Matter] results in increased expression of IL17RA mRNA (PMID 33729688)
- [dan-shen root extract co-treated with Andrographis paniculata extract] inhibits the reaction [[the compound deficiency co-treated with Blood Glucose deficiency co-treated with Particulate Matter] results in increased expression of and results in increased secretion of IL18 protein] (PMID 33729688)
- diosmetin inhibits the reaction [[the compound deficiency co-treated with Blood Glucose deficiency] results in increased expression of IL18 protein] (PMID 35191607)
- diosmetin inhibits the reaction [[the compound deficiency co-treated with Glucose deficiency] results in increased expression of IL18 protein] (PMID 35191607)
- [the compound deficiency co-treated with Blood Glucose deficiency co-treated with Particulate Matter] results in increased expression of and results in increased secretion of IL18 protein (PMID 33729688)
- [the compound deficiency co-treated with Blood Glucose deficiency] results in increased expression of IL18 mRNA (PMID 26464617)
- [the compound deficiency co-treated with Blood Glucose deficiency] results in increased expression of IL18 protein (PMID 26464617, 35191607)
- [the compound deficiency co-treated with Glucose deficiency] results in increased expression of IL18 protein (PMID 35191607)
- Resveratrol inhibits the reaction [[the compound deficiency co-treated with Blood Glucose deficiency] results in increased expression of IL18 mRNA] (PMID 26464617)
- Resveratrol inhibits the reaction [[the compound deficiency co-treated with Blood Glucose deficiency] results in increased expression of IL18 protein] (PMID 26464617)
- [the compound deficiency co-treated with Blood Glucose deficiency co-treated with Particulate Matter] results in increased expression of IL18RAP mRNA (PMID 33729688)
- [dan-shen root extract co-treated with Andrographis paniculata extract] inhibits the reaction [[the compound deficiency co-treated with Blood Glucose deficiency co-treated with Particulate Matter] results in increased expression of and results in increased secretion of IL1A protein] (PMID 33729688)
- [the compound deficiency co-treated with Blood Glucose deficiency co-treated with Particulate Matter] results in increased expression of and results in increased secretion of IL1A protein (PMID 33729688)
- [Antagomirs results in decreased expression of MIR30C1 mRNA] promotes the reaction [[[the compound deficiency co-treated with Blood Glucose deficiency] co-treated with [the compound co-treated with Blood Glucose]] results in increased expression of IL1B protein] (PMID 34217758)
- [Blood Glucose deficiency co-treated with the compound deficiency] results in increased expression of IL1B mRNA (PMID 29560022)
- cobaltous chloride inhibits the reaction [the compound deficiency results in increased expression of IL1B protein] (PMID 18635243, 21296072)
- diosmetin inhibits the reaction [[the compound deficiency co-treated with Blood Glucose deficiency] results in increased expression of IL1B protein] (PMID 35191607)
- diosmetin inhibits the reaction [[the compound deficiency co-treated with Glucose deficiency] results in increased expression of IL1B protein] (PMID 35191607)
- Edaravone inhibits the reaction [the compound deficiency results in increased expression of and results in increased secretion of IL1B protein] (PMID 18803305)
- HU 308 inhibits the reaction [[Blood Glucose deficiency co-treated with the compound deficiency] results in increased expression of IL1B mRNA] (PMID 29560022)
- iodopravadoline inhibits the reaction [peoniflorin inhibits the reaction [[Blood Glucose deficiency co-treated with the compound deficiency] results in increased expression of IL1B mRNA]] (PMID 29560022)
- Mifepristone inhibits the reaction [[the compound deficiency co-treated with Blood Glucose deficiency] results in increased expression of IL1B protein] (PMID 30229846)
- MIR30C1 mRNA inhibits the reaction [[[the compound deficiency co-treated with Blood Glucose deficiency] co-treated with [the compound co-treated with Blood Glucose]] results in increased expression of IL1B protein] (PMID 34217758)
- MK 2206 promotes the reaction [PHLDA3 protein promotes the reaction [[the compound deficiency co-treated with the compound] results in increased expression of IL1B protein]] (PMID 34351043)
- N-(N-(3,5-difluorophenacetyl)alanyl)phenylglycine tert-butyl ester inhibits the reaction [the compound deficiency results in increased expression of IL1B mRNA] (PMID 24223152)
- NUCB2 protein inhibits the reaction [the compound results in increased expression of IL1B mRNA] (PMID 38511245)
- NUCB2 protein inhibits the reaction [the compound results in increased expression of IL1B protein] (PMID 38511245)
- [[the compound deficiency co-treated with Blood Glucose deficiency] co-treated with [the compound co-treated with Blood Glucose]] results in increased expression of IL1B protein (PMID 34217758, 34351043)
- [[the compound deficiency co-treated with Blood Glucose deficiency] co-treated with [the compound co-treated with Blood Glucose]] results in increased secretion of IL1B protein (PMID 27064547)
- [the compound deficiency co-treated with Blood Glucose deficiency] results in increased expression of IL1B mRNA (PMID 25214260, 26464617, 30611788)
- [the compound deficiency co-treated with Blood Glucose deficiency] results in increased expression of IL1B protein (PMID 26464617, 30229846, 30611788)
- [the compound deficiency co-treated with Glucose deficiency] results in increased expression of IL1B protein (PMID 31935362, 35191607)
- [the compound deficiency co-treated with the compound] results in increased expression of IL1B protein (PMID 34351043)
- [the compound deficiency co-treated with the compound] results in increased secretion of IL1B protein (PMID 27064547)
- the compound deficiency results in increased expression of and results in increased secretion of IL1B protein (PMID 18803305)
- peoniflorin inhibits the reaction [[Blood Glucose deficiency co-treated with the compound deficiency] results in increased expression of IL1B mRNA] (PMID 29560022)
- PHLDA3 protein promotes the reaction [[[the compound deficiency co-treated with Blood Glucose deficiency] co-treated with [the compound co-treated with Blood Glucose]] results in increased expression of IL1B protein] (PMID 34351043)
- PHLDA3 protein promotes the reaction [[the compound deficiency co-treated with the compound] results in increased expression of IL1B protein] (PMID 34351043)
- Resveratrol inhibits the reaction [[[the compound deficiency co-treated with Blood Glucose deficiency] co-treated with [the compound co-treated with Blood Glucose]] results in increased secretion of IL1B protein] (PMID 27064547)
- Resveratrol inhibits the reaction [[the compound deficiency co-treated with Blood Glucose deficiency] results in increased expression of IL1B mRNA] (PMID 26464617)
- Resveratrol inhibits the reaction [[the compound deficiency co-treated with Blood Glucose deficiency] results in increased expression of IL1B protein] (PMID 26464617)
- Resveratrol inhibits the reaction [[the compound deficiency co-treated with the compound] results in increased secretion of IL1B protein] (PMID 27064547)
- RSVA314 inhibits the reaction [[the compound deficiency co-treated with Blood Glucose deficiency] results in increased expression of IL1B mRNA] (PMID 25214260)
- RSVA405 inhibits the reaction [[the compound deficiency co-treated with Blood Glucose deficiency] results in increased expression of IL1B mRNA] (PMID 25214260)
- sanggenone C inhibits the reaction [the compound deficiency results in increased expression of IL1B mRNA] (PMID 28983604)
- SDC2 protein promotes the reaction [the compound deficiency results in increased expression of and results in increased secretion of IL1B protein] (PMID 18803305)
- Simvastatin inhibits the reaction [the compound deficiency results in increased expression of IL1B mRNA] (PMID 12829860)
- Streptozocin promotes the reaction [[the compound deficiency co-treated with Blood Glucose deficiency] results in increased expression of IL1B mRNA] (PMID 30611788)
- Streptozocin promotes the reaction [[the compound deficiency co-treated with Blood Glucose deficiency] results in increased expression of IL1B protein] (PMID 30611788)
- Tadalafil inhibits the reaction [the compound deficiency results in increased expression of IL1B mRNA] (PMID 16368379)
- [Thiazoles analog binds to indoline analog] promotes the reaction [PHLDA3 protein promotes the reaction [[the compound deficiency co-treated with the compound] results in increased expression of IL1B protein]] (PMID 34351043)
- trigonelline inhibits the reaction [[the compound deficiency co-treated with Glucose deficiency] results in increased expression of IL1B protein] (PMID 31935362)
- [the compound deficiency co-treated with Blood Glucose deficiency co-treated with Particulate Matter] results in increased expression of IL1R2 mRNA (PMID 33729688)
- [the compound deficiency co-treated with Blood Glucose deficiency co-treated with Particulate Matter] results in increased expression of IL1RL2 mRNA (PMID 33729688)
- [the compound deficiency co-treated with Blood Glucose deficiency co-treated with Particulate Matter] results in increased expression of IL1RN mRNA (PMID 33729688)
- [the compound deficiency co-treated with Blood Glucose deficiency co-treated with Particulate Matter] results in increased expression of IL22RA2 mRNA (PMID 33729688)
- [dan-shen root extract co-treated with Andrographis paniculata extract] inhibits the reaction [[the compound deficiency co-treated with Blood Glucose deficiency co-treated with Particulate Matter] results in increased expression of and results in increased secretion of IL33 protein] (PMID 33729688)
- [the compound deficiency co-treated with Blood Glucose deficiency co-treated with Particulate Matter] results in increased expression of and results in increased secretion of IL33 protein (PMID 33729688)
- deguelin inhibits the reaction [the compound deficiency results in decreased expression of IL4 mRNA] (PMID 22745725)
- [Antagomirs results in decreased expression of MIR30C1 mRNA] promotes the reaction [[[the compound deficiency co-treated with Blood Glucose deficiency] co-treated with [the compound co-treated with Blood Glucose]] results in increased expression of IL6 protein] (PMID 34217758)
- [Blood Glucose deficiency co-treated with the compound deficiency] results in increased expression of IL6 mRNA (PMID 27693381, 29560022)
- carnosol inhibits the reaction [the compound deficiency results in increased expression of and results in increased secretion of IL6 protein] (PMID 20740350)
- cobaltous chloride affects the reaction [the compound deficiency results in increased expression of IL6 protein] (PMID 18635243)
- [dan-shen root extract co-treated with Andrographis paniculata extract] inhibits the reaction [[the compound deficiency co-treated with Blood Glucose deficiency co-treated with Particulate Matter] results in increased expression of and results in increased secretion of IL6 protein] (PMID 33729688)
- ginsenoside Rg1 inhibits the reaction [the compound deficiency results in increased expression of IL6 protein] (PMID 37923178)
- HU 308 inhibits the reaction [[Blood Glucose deficiency co-treated with the compound deficiency] results in increased expression of IL6 mRNA] (PMID 29560022)
- kaempferol inhibits the reaction [the compound deficiency results in increased expression of IL6 protein] (PMID 37923178)
- Lipopolysaccharides promotes the reaction [the compound deficiency results in increased expression of IL6 mRNA] (PMID 23082119)
- Mifepristone inhibits the reaction [[the compound deficiency co-treated with Blood Glucose deficiency] results in increased expression of IL6 protein] (PMID 30229846)
- MIR30C1 mRNA inhibits the reaction [[[the compound deficiency co-treated with Blood Glucose deficiency] co-treated with [the compound co-treated with Blood Glucose]] results in increased expression of IL6 protein] (PMID 34217758)
- MK 2206 promotes the reaction [PHLDA3 protein promotes the reaction [[the compound deficiency co-treated with the compound] results in increased expression of IL6 protein]] (PMID 34351043)
- N-(N-(3,5-difluorophenacetyl)alanyl)phenylglycine tert-butyl ester inhibits the reaction [the compound deficiency results in increased expression of IL6 mRNA] (PMID 24223152)
- N-(oxo-5,6-dihydrophenanthridin-2-yl)-N,N-dimethylacetamide hydrochloride inhibits the reaction [[the compound deficiency co-treated with Blood Glucose deficiency] results in increased expression of IL6 mRNA] (PMID 25221900)
- N-(oxo-5,6-dihydrophenanthridin-2-yl)-N,N-dimethylacetamide hydrochloride inhibits the reaction [[the compound deficiency co-treated with Blood Glucose deficiency] results in increased secretion of IL6 protein] (PMID 25221900)
- [[the compound deficiency co-treated with Blood Glucose deficiency] co-treated with [the compound co-treated with Blood Glucose]] results in increased expression of IL6 protein (PMID 34217758, 34351043)
- [the compound deficiency co-treated with Blood Glucose deficiency co-treated with Particulate Matter] results in increased expression of and results in increased secretion of IL6 protein (PMID 33729688)
- [the compound deficiency co-treated with Blood Glucose deficiency co-treated with Particulate Matter] results in increased expression of IL6 mRNA (PMID 33729688)
- [the compound deficiency co-treated with Blood Glucose deficiency] results in increased expression of IL6 mRNA (PMID 25214260, 25221900, 30611788)
- [the compound deficiency co-treated with Blood Glucose deficiency] results in increased expression of IL6 protein (PMID 30229846, 30611788)
- [the compound deficiency co-treated with Blood Glucose deficiency] results in increased secretion of IL6 protein (PMID 25221900)
- [the compound deficiency co-treated with Glucose deficiency co-treated with the compound] results in increased expression of and results in increased secretion of IL6 protein (PMID 11108930)
- [the compound deficiency co-treated with Glucose deficiency co-treated with the compound] results in increased expression of IL6 mRNA (PMID 11108930)
- [the compound deficiency co-treated with Glucose deficiency] results in increased expression of IL6 mRNA (PMID 11108930)
- [the compound deficiency co-treated with Glucose deficiency] results in increased expression of IL6 protein (PMID 31935362)
- [the compound deficiency co-treated with the compound] results in increased expression of IL6 protein (PMID 34351043)
- the compound deficiency results in increased expression of and results in increased secretion of IL6 protein (PMID 20740350)
- the compound promotes the reaction [[the compound deficiency co-treated with Glucose deficiency] results in increased expression of IL6 mRNA] (PMID 11108930)
- peoniflorin inhibits the reaction [[Blood Glucose deficiency co-treated with the compound deficiency] results in increased expression of IL6 mRNA] (PMID 29560022)
- PHLDA3 protein promotes the reaction [[[the compound deficiency co-treated with Blood Glucose deficiency] co-treated with [the compound co-treated with Blood Glucose]] results in increased expression of IL6 protein] (PMID 34351043)
- PHLDA3 protein promotes the reaction [[the compound deficiency co-treated with the compound] results in increased expression of IL6 protein] (PMID 34351043)
- prolinedithiocarbamate inhibits the reaction [the compound deficiency results in increased expression of IL6 mRNA] (PMID 23082119)
- Resveratrol inhibits the reaction [[the compound deficiency co-treated with Glucose deficiency co-treated with the compound] results in increased expression of IL6 mRNA] (PMID 11108930)
- Resveratrol inhibits the reaction [[the compound deficiency co-treated with Glucose deficiency co-treated with the compound] results in increased secretion of IL6 protein] (PMID 11108930)
- RSVA314 inhibits the reaction [[the compound deficiency co-treated with Blood Glucose deficiency] results in increased expression of IL6 mRNA] (PMID 25214260)
- RSVA405 inhibits the reaction [[the compound deficiency co-treated with Blood Glucose deficiency] results in increased expression of IL6 mRNA] (PMID 25214260)
- sanggenone C inhibits the reaction [the compound deficiency results in increased expression of IL6 mRNA] (PMID 28983604)
- Streptozocin promotes the reaction [[the compound deficiency co-treated with Blood Glucose deficiency] results in increased expression of IL6 mRNA] (PMID 30611788)
- Streptozocin promotes the reaction [[the compound deficiency co-treated with Blood Glucose deficiency] results in increased expression of IL6 protein] (PMID 30611788)
- [Thiazoles analog binds to indoline analog] promotes the reaction [PHLDA3 protein promotes the reaction [[the compound deficiency co-treated with the compound] results in increased expression of IL6 protein]] (PMID 34351043)
- trigonelline inhibits the reaction [[the compound deficiency co-treated with Glucose deficiency] results in increased expression of IL6 protein] (PMID 31935362)
- [the compound deficiency co-treated with Blood Glucose deficiency co-treated with Particulate Matter] results in increased expression of INHBA mRNA (PMID 33729688)
- [the compound deficiency co-treated with Blood Glucose deficiency co-treated with Particulate Matter] results in increased expression of INHBB mRNA (PMID 33729688)

Compound: Oxygen (MeSH D010100)
